Neuronal nicotinic acetylcholine receptor complex, alpha3-beta2
Organism: Gallus gallus
Complex Portal accession: CPX-193
Also called: neuronal nicotinic acetylcholine-gated receptor-channel complex; neuronal nicotinic acetylcholine-gated ion channel complex; neuronal nicotinic acetylcholine-gated cation channel complex; neuronal nicotinic cholinergic receptor complex; neuronal acetylcholine receptor; alpha3-beta2; neuronal nicotinic acetylcholine-gated receptor complex; ionotropic acetylcholine receptor complex
Assembly: Heteropentamer

A ligand-gated ion channel receptor complex that is sensitive to endogenous achetylcholine and exogenous nicotinic agents. Ligand binding causes a conformational change of the receptor resulting in the formation of a pore that is permeable to Na+ and/or Ca2+ (inward) and K+ (outward) thereby depolarising the neuron. Mediates fast, short-lived, predominantly post-synaptic (PMID:8461135) synaptic transmission of neurotransmitters. alpha5 subunit increases burst duration and rate of desensitization compared to alpha3-beta2 variant. Upregulated by pro-inflammatory cytokines, like TNF-alpha.

Properties: Pentamer with probable stoichiometry of 2x alpha3-2x beta2-1x alpha5. The alpha subunit always supplies the ‘plus’-side of the ligand binding interface and determines ligand affinity whilst any subunit can supply the ‘minus’-binding side which determines ligand selectivity. At least two ligand binding sides are present. The alpha5 subunit can only occupy the 5th position and does not contribute to the ligand binding interfaces. Each subunit has four transmembrane domains and the transmembrane domains 2 line the channel influencing channel conductance and ion selectivity. Signal sequences guide cotranslational assembly in the ER membrane. Palmitoylation of cysteine residues during assembly influence cell-specific expression on the plasma membrane. N-linked, NH2-terminal glycosylation is required for insertion into the plasma membrane. Phosphorylation of the cytoplasmic loop regulates assembly, expression and function. MW ~290 kD for pentamer.

Gene Ontology: acetylcholine binding (GO:0042166); acetylcholine-gated cation channel activity (GO:0022848); membrane depolarization (GO:0051899); nicotinic acetylcholine-gated receptor-channel complex (GO:0005892)

Components:
CHRNA3 processed chain (Neuronal acetylcholine receptor subunit alpha-3, UniProt P09481-PRO_0000000349)
CHRNB2 processed chain (Neuronal acetylcholine receptor subunit beta-2, UniProt P09484-PRO_0000000382)

Ligands: acetylcholine (CHEBI:15355); nicotine (CHEBI:18723)
Evidence: biological system reconstruction evidence based on paralogy evidence used in manual assertion (ECO:0005546)
References: PMID 19126755, PMID 10353988, PMID 19481063, PMID 7876208, PMID 11044728, PMID 25460185